MNXR147630: 19-oxoandrostenedione,NADPH---hemoprotein reductase:oxygen oxidoreductase (aromatizing, formate-forming)

Reaction: formate (MNXM39) + [Oxidized NADPH---hemoprotein reductase] (MNXM729103) + estrone (MNXM734122) + H2O (WATER) = [Reduced NADPH---hemoprotein reductase] (MNXM728239) + 19-oxo-androst-4-ene-3,17-dione (MNXM733932) + O2 (MNXM735438)
Not balanced or not checked.
Compounds:
- formate (MNXM39; chebi:15740), CHO2, charge -1, SMILES [H]C(=O)[O-]
- [Oxidized NADPH---hemoprotein reductase] (MNXM729103; keggC:C03161)
- estrone (MNXM734122; chebi:17263), C18H22O2, charge 0, SMILES C[C@]12CC[C@@H]3C4=C(C=C(O)C=C4)CC[C@H]3[C@@H]1CCC2=O
- H2O (WATER; mnx:WATER), H2O, charge 0, SMILES [H]O[H]
- [Reduced NADPH---hemoprotein reductase] (MNXM728239; keggC:C03024)
- 19-oxo-androst-4-ene-3,17-dione (MNXM733932; chebi:799), C19H24O3, charge 0, SMILES C[C@]12CC[C@H]3[C@@H](CCC4=CC(=O)CC[C@@]43C=O)[C@@H]1CCC2=O
- O2 (MNXM735438; chebi:15379), O2, charge 0, SMILES O=O
EC numbers: 1.14.14.14 (aromatase)

The same reaction in each source database:
- KEGG R02351 (19-oxoandrostenedione,NADPH---hemoprotein reductase:oxygen oxidoreductase (aromatizing, formate-forming)): 19-Oxoandrost-4-ene-3,17-dione + Oxygen + [Reduced NADPH---hemoprotein reductase] <=> Estrone + Formate + [Oxidized NADPH---hemoprotein reductase] + H2O
